Extracellular matrix protein FRAS1 (gene FRAS1, UniProt Q86XX4, HMDBP07690, locus 4q21.21)

Organism: Homo sapiens
Location: Cell membrane; Single-pass type I membrane protein; Extracellular side (Potential)
General function: Involved in cell communication
Domains: VWC (PF00093), Calx-beta (PF03160)

Associated metabolites
Calcium

Gene Ontology
Component: cell part; membrane part; intrinsic to membrane; integral to membrane
Process: cellular process; cell communication

References
PMID 14702039, PMID 15489334, PMID 17974005, PMID 10819331, PMID 12766769